6'-dechloromelleolide F biosynthesis

5 reactions in ModelSEED biochemistry, ordered through shared intermediates.

1. (2E,6E)-farnesyl-diphosphate diphosphate-lyase (cyclizing, Delta6-protoilludene-forming) (rxn40117): Farnesyldiphosphate => PPi + Delta6-Protoilludene. EC 4.2.3.135
2. unnamed reaction (rxn45785): Delta6-Protoilludene => 1,4,5-trihydroxy-delta2,3-protoilludene
3. unnamed reaction (rxn47355): 1,4,5-trihydroxy-delta2,3-protoilludene + Orsellinyl-ArmB <=> ACP + melleolide F
4. unnamed reaction (rxn47999): O2 + H+ + Cl- + FADH2 + melleolide F => 2 H2O + FAD + 6'-chloromelleolide F
5. unnamed reaction (rxn43925): Acetyl-CoA + 3 H+ + 3 Malonyl-CoA + ACP <=> H2O + 4 CoA + 3 CO2

Classes: Antibiotic Biosynthesis; Secondary Metabolite Biosynthesis